SERP1: pathway-derived functional interactions
Reactome functional interaction network. Organism: Homo sapiens.

SERP1 acts on [catalysis, same complex, shared input] BAG6, GET4, SGTA, UBL4A.
SERP1 acts on and is acted on by [catalysis, same complex, shared input] GET3.
SERP1 acts on and is acted on by [catalysis, shared input] ALDH3A2, CYB5A, EMD, HMOX1, OTOF, SEC61B, SEC61G, STX1A, STX5, UBE2J2, VAMP2, VAPA.
SERP1 is functionally linked, without direction, to [same complex, shared input] CAMLG, GET1.